A KEGG ortholog group

This ortholog is small nucleolar RNA SNOR137.
KEGG ortholog K28293
Symbol: SNOR137

## Genes in model organisms
  Arabidopsis thaliana (thale cress): AT3G04985
